Abcc9 mouse PMID:11934987
GO-CAM causal activity model. Organism: Mus musculus.

Activities:
1. activity of Abcc9 [mutant phenotype: PMID 11934987]
   is causally upstream of or within MAPK cascade [mutant phenotype: PMID 11934987]

2. activity of Abcc9 [mutant phenotype: PMID 11934987]
   is causally upstream of or within regulation of transcription by RNA polymerase II [mutant phenotype: PMID 11934987]

3. activity of Abcc9 [mutant phenotype: PMID 11934987]
   is causally upstream of or within response to xenobiotic stimulus [mutant phenotype: PMID 11934987]

4. activity of Abcc9 [mutant phenotype: PMID 11934987]
   is causally upstream of or within response to peptide [mutant phenotype: PMID 11934987]

5. activity of Abcc9 [mutant phenotype: PMID 11934987]
   is causally upstream of or within gene expression [mutant phenotype: PMID 11934987]

6. protein-containing complex binding, enabled by Abcc9 [direct assay: PMID 11934987]

Gene products: Abcc9